Organism: Drosophila melanogaster

Components:
1. Sld5 (UniProt Q9VBI1)
2. Psf2 (Probable DNA replication complex GINS protein PSF2, UniProt Q9VQY9)
3. Psf1 (UniProt Q9W0I7)
4. Psf3 (UniProt Q9W2V7)

Evidence: biological system reconstruction evidence based on inference from background scientific knowledge used in manual assertion (ECO:0005547)
References: PMID 21378962, PMID 16798881, PMID 25117490

Complex: GINS complex
Complex Portal accession: CPX-2670
Also called: Go, Ichi, Ni and San complex

Required for the initiation of replication and for replication fork progression, mediating interactions with replication factors. Binds to and enhances the enzymatic function of the MCM helicase (CPX-2942) during the initiation and elongation stages of replication. Core component of the replicative helicase CMG complex that serves as the replicative helicase unwinding duplex DNA ahead of moving replication fork during chromosome duplication.

Gene Ontology: GINS complex (GO:0000811); DNA replication (GO:0006260)